MNXR200852: reaction in the MetaNetX namespace

Reaction: AH2 (MNXM1105763) + asnovolin K (MNXM1128836) = asnovolin A (MNXM1119496) + A (MNXM35)
Not balanced or not checked.
Compounds:
- AH2 (MNXM1105763; chebi:17499), H4*, charge 0, SMILES [H][*]([H])([H])[H]
- asnovolin K (MNXM1128836; chebi:167685), C26H36O6, charge 0, SMILES COC(=O)C1=C(C)[C@@]2(C)C[C@]3(OC2=C(C)C1=O)[C@@H](C)CC[C@H]1C(C)(C)OC(=O)CC[C@@]13C
- asnovolin A (MNXM1119496; chebi:156459), C26H38O6, charge 0, SMILES COC(=O)[C@@H]1C(=O)C(C)=C2O[C@@]3(C[C@]2(C)[C@H]1C)[C@@H](C)CC[C@H]1C(C)(C)OC(=O)CC[C@@]13C
- A (MNXM35; chebi:13193), H4*, charge 0, SMILES [H][*]([H])([H])[H]

The same reaction in each source database:
- Rhea 67064: asnovolin K + AH2 = asnovolin A + A
